crfb2 (ZFIN:ZDB-GENE-070905-2)
Organism: Danio rerio
Type: Gene Ontology causal activity model

Annotated activities:
- crfb2 has cytokine receptor activity [sequence similarity: PMID 17371995]
- crfb2 has interferon receptor activity [genetic interaction: PMID 19717522]
Other statements:
- crfb2 (located in membrane) [author statement without traceable support: PMID 17371995]